Protein lipoylation via endogenous pathway in Salmonella paratyphi A (strain ATCC 9150 / SARB42)

Class: Protein modification

Sub-pathway: protein N(6)-(lipoyl)lysine from octanoyl-[acyl-carrier-protein]
Step 1 of 2: Octanoyltransferase, gene lipB (SPA2099), UniProt Q5PM99, EC 2.3.1.181
  octanoyl-[ACP] + L-lysyl-[protein] = N(6)-octanoyl-L-lysyl-[protein] + holo-[ACP] + H(+) [RHEA:17665]
  Location: Cytoplasm
  Evidence for the pathway: by sequence model
Step 2 of 2: Lipoyl synthase, gene lipA (SPA2101), UniProt Q5PM97, EC 2.8.1.8
  [[Fe-S] cluster scaffold protein carrying a second [4Fe-4S](2+) cluster] + N(6)-octanoyl-L-lysyl-[protein] + 2 oxidized [2Fe-2S]-[ferredoxin] + 2 S-adenosyl-L-methionine + 4 H(+) = [[Fe-S] cluster scaffold protein] + N(6)-[(R)-dihydrolipoyl]-L-lysyl-[protein] + 4 Fe(3+) + 2 hydrogen sulfide + 2 5'-deoxyadenosine + 2 L-methionine + 2 reduced [2Fe-2S]-[ferredoxin] [RHEA:16585]
  Cofactors: [4Fe-4S] cluster
  Location: Cytoplasm
  Function: Catalyzes the radical-mediated insertion of two sulfur atoms into the C-6 and C-8 positions of the octanoyl moiety bound to the lipoyl domains of lipoate-dependent enzymes, thereby converting the octanoylated domains into lipoylated derivatives.
  Evidence for the pathway: by sequence model
